Reaction pattern (SMIRKS) and its reactant and product patterns
[H:4][#6;A;!$(C(C(=O)O)CC=,-O):1]([$([H]),$([#6;H3]),$([#6;H2]-[C](-[O-])=O):6])([#6:2](-[#6:3])=[O:7])[#6:8](-[#8-:9])=[O:10]
[H:4][#6:1](-[$([H]),$([#6;H3]),$([#6;H2]-[C](-[O-])=O):6])-[#6:8](-[#8-:9])=[O:10].[#6:3]-[#6:2](-[#8-])=[O:7]

Rule Fatty acid (n) w C3 -keto + Fatty acid (n) w C2-C3 double bond + Fatty acid (n) + Fatty acid (n) w C3 -OH > Fatty acid (n-2): [H:4][#6;A;!$(C(C(=O)O)CC=,-O):1]([$([H]),$([#6;H3]),$([#6;H2]-[C](-[O-])=O):6])([#6:2](-[#6:3])=[O:7])[#6:8](-[#8-:9])=[O:10]>>[H:4][#6:1](-[$([H]),$([#6;H3]),$([#6;H2]-[C](-[O-])=O):6])-[#6:8](-[#8-:9])=[O:10].[#6:3]-[#6:2](-[#8-])=[O:7]